Signaling by plasma membrane FGFR1 fusions

Organism: Homo sapiens
Source: Reactome R-HSA-8853336

Parent pathway: FGFR1 mutant receptor activation

In addition to the cytosolic FGFR1 fusions identified in 8 myeloproliferative syndrome, plasma membrane localized FGFR1 fusions have been identified in glioblastoma, breast cancer and non small cell lung cancers (Singh et al, 2012; Wu et al, 2013; Wang et al, 2014). A FGFR1:TACC1 fusion identified in glioblastoma promotes anchorage independent growth when expressed in Rat1A cells, while an ERLIN2:FGFR1 fusion in breast cancer shows constitutive autophosphorylation when expressed in HEK 293 cells (Singh et al, 2012; Wu et al, 2013). All FGFR1 fusions tested also shown increased sensitivity to growth inhibition upon treatment with kinase inhibitors (Singh et al, 2012; Wu et al, 2013; Wang et al, 2014; reviewed in Parker et al, 2014).
PMID: 22837387, 24850843, 23558953, 24588013

Steps in order:

Step 1: Plasma membrane FGFR1 fusions dimerize
Although dimerization of the FGFR1 fusions in glioblastoma, breast cancer and non small cell lung cancer hasn't been directly demonstrated, the ability of these proteins to promote transformation and tumorigenesis suggests that they form active oligomers as is the case for WT FGFR1 proteins (Singh et al, 2012; Wang et al, 2013; Wang et al, 2014; reviewed in Parker et al, 2014).
2 plasma membrane FGFR1 fusions => Plasma membrane FGFR1 fusion dimers
Takes place in: plasma membrane
Where:
  plasma membrane FGFR1 fusions = any of ERLIN2(1-186)-FGFR1(c.-88-p.822) fusion, FGFR1(22-763):TACC1(571-805) fusion, BAG4(1-126)-FGFR1(208-822) fusion
  ERLIN2(1-186)-FGFR1(c.-88-p.822) fusion: with Replacement of residues 186 to 186 by MVSLKRRIELTVEYPWRCGALSPTSNCRTG, Insertion of residues 1 to 822 at 187 from UniProt:P11362 FGFR1
  FGFR1(22-763):TACC1(571-805) fusion: with Insertion of residues 571 to 805 at 764 from UniProt:O75410 TACC1
  BAG4(1-126)-FGFR1(208-822) fusion: with Insertion of residues 208 to 822 at 127 from UniProt:P11362-1 FGFR1
  Plasma membrane FGFR1 fusion dimers = any of ERLIN2(1-185):FGFR1(c.-88->(-1)) fusion dimer, FGFR1(22-763):TACC1(571-805) fusion dimer, BAG4(1-126):FGFR1(208-822) fusion dimer
  ERLIN2(1-185):FGFR1(c.-88->(-1)) fusion dimer = complex of 2 ERLIN2(1-186)-FGFR1(c.-88-p.822) fusion
  FGFR1(22-763):TACC1(571-805) fusion dimer = complex of 2 FGFR1(22-763):TACC1(571-805) fusion
  BAG4(1-126):FGFR1(208-822) fusion dimer = complex of 2 BAG4(1-126)-FGFR1(208-822) fusion
PMID: 22837387, 24850843, 23558953, 24588013
Next: step 2

Step 2: Plasma membrane FGFR1 fusions autophosphorylate
Although it hasn't been directly demonstrated in all cases, the ability to promote transformation and anchorage independent growth suggests these fusions undergo autophosphorylation similar to WT FGFR1 proteins. Indeed, active kinase activity has been demonstrated for the the ERLIN2-FGFR1 fusion identified in breast cancer (Singh et al, 2012; Wu et al, 2013; Wang et al, 2014; reviewed in Parker et al, 2014)
8 ATP [cytosol] + Plasma membrane FGFR1 fusion dimers [plasma membrane] => Plasma membrane p-Y FGFR1 fusion dimers [plasma membrane] + 8 ADP [cytosol]
Catalysed by: Plasma membrane FGFR1 fusion dimers [plasma membrane], protein tyrosine kinase activity (EC 2.7.10.2)
Where:
  Plasma membrane p-Y FGFR1 fusion dimers = any of ERLIN2(1-185):p-8Y FGFR1(c.-88-822) fusion dimer, p-6Y FGFR1(22-763):TACC1(571-805) fusion dimer, BAG4(1-126):p-8Y FGFR1(208-822) fusion dimer
  ERLIN2(1-185):p-8Y FGFR1(c.-88-822) fusion dimer = complex of 2 ERLIN2(1-186)-p-8Y FGFR1(c.-88-p.822) fusion
  ERLIN2(1-186)-p-8Y FGFR1(c.-88-p.822) fusion: with Replacement of residues 186 to 186 by MVSLKRRIELTVEYPWRCGALSPTSNCRTG, Insertion of residues 1 to 822 at 187 from UniProt:P11362 FGFR1, O4'-phospho-L-tyrosine at 463, O4'-phospho-L-tyrosine at 583, O4'-phospho-L-tyrosine at 585, O4'-phospho-L-tyrosine at 653, O4'-phospho-L-tyrosine at 654, O4'-phospho-L-tyrosine at 730, O4'-phospho-L-tyrosine at 766, O4'-phospho-L-tyrosine at 776
  p-6Y FGFR1(22-763):TACC1(571-805) fusion dimer = complex of 2 p-6Y-FGFR1(22-763):TACC1(571-805) fusion
  p-6Y-FGFR1(22-763):TACC1(571-805) fusion: with Insertion of residues 571 to 805 at 764 from UniProt:O75410 TACC1, O4'-phospho-L-tyrosine at 463, O4'-phospho-L-tyrosine at 583, O4'-phospho-L-tyrosine at 585, O4'-phospho-L-tyrosine at 653, O4'-phospho-L-tyrosine at 654, O4'-phospho-L-tyrosine at 730
  BAG4(1-126):p-8Y FGFR1(208-822) fusion dimer = complex of 2 BAG4(1-126)-p-8Y-FGFR1(208-822) fusion
  BAG4(1-126)-p-8Y-FGFR1(208-822) fusion: with Insertion of residues 208 to 822 at 127 from UniProt:P11362-1 FGFR1, O4'-phospho-L-tyrosine at 463, O4'-phospho-L-tyrosine at 583, O4'-phospho-L-tyrosine at 585, O4'-phospho-L-tyrosine at 653, O4'-phospho-L-tyrosine at 654, O4'-phospho-L-tyrosine at 730, O4'-phospho-L-tyrosine at 766, O4'-phospho-L-tyrosine at 776
PMID: 22837387, 24850843, 23558953, 24588013

Genes (3): BAG4, ERLIN2, FGFR1